AMP biosynthesis via de novo pathway in Dictyostelium discoideum (Social amoeba)

Class: Purine metabolism

Sub-pathway: AMP from IMP
Step 1 of 2: Adenylosuccinate synthetase, gene purA, UniProt P21900, EC 6.3.4.4
  IMP + L-aspartate + GTP = N(6)-(1,2-dicarboxyethyl)-AMP + GDP + phosphate + 2 H(+) [RHEA:15753]
  Cofactors: Mg(2+)
  Location: Cytoplasm
  Function: Plays an important role in the de novo pathway and in the salvage pathway of purine nucleotide biosynthesis. Catalyzes the first committed step in the biosynthesis of AMP from IMP (By similarity).
  Evidence for the pathway: by sequence model
Step 2 of 2: Adenylosuccinate lyase, gene purB, UniProt Q54J34, EC 4.3.2.2
  N(6)-(1,2-dicarboxyethyl)-AMP = fumarate + AMP [RHEA:16853]
  (2S)-2-[5-amino-1-(5-phospho-beta-D-ribosyl)imidazole-4-carboxamido]succinate = 5-amino-1-(5-phospho-beta-D-ribosyl)imidazole-4-carboxamide + fumarate [RHEA:23920]
